Pathway figure: Mode of curcumin actions as anti-cancer agent on the key molecular targets in GBM
Paper: Anticancer Mechanism of Curcumin on Human Glioblastoma. Shu Chyi Wong, et al. Nutrients. 2021 Mar;13(3):950. PMC7998496, F1
Text mining of the figure suggests these Homo sapiens genes: MDM2, BAX, SHH, SMO

Caption: Mode of curcumin actions as anti-cancer agent on the key molecular targets in GBM. Curcumin possesses anti-cancer properties by inhibiting signaling pathways and their downstream molecular targets; (a) retinoblastoma (RB) pathway; (b) p53 pathway; (c) JAK1,2/STAT3 pathway; (d) MAP kinase pathway; (e) P13K/Akt pathway; (f) Shh pathway; (g) NF-κB pathway. Molecular targets and signaling pathways that are upregulated and downregulated by curcumin are noted by using → and ┤, respectively.
